Reaction: Carbamoyl phosphate + N2-Acetyl-L-ornithine <-> Phosphate + N-Acetyl-L-citrulline (SABIO-RK)